Relations of Homo sapiens MARS1 in KEGG, through Pathway Commons
The pairs below are inferred automatically from reactions and complexes. Any citations are for those, not for the pair itself.

MARS1 catalyses a step that follows the step catalysed by BHMT [PMID 8798461, 11714285, 18457970]; CPOX; MAT2B; TAT [PMID 8188258, 16602095, 16640556, 21153519].
MARS1 catalyses a step that precedes the step catalysed by ACSL4; ACSM5; ACSS2; ADK; ADPGK; ASNS; ASS1; CARNS1; DCK; FBP1; GMPS; HLCS; LIPT1; NADSYN1; NME1; NME1-NME2; NME2; NME3; NME4; NME5; NME6; NME7; NT5C; PKLR; PKM.
MARS1 catalyses a step that precedes the step catalysed by PPCS; SLC27A5.